Operon: aspU
Species: Escherichia coli K-12 MG1655
Database: RegulonDB 14.5
Location: 228928-229004, forward strand
Promoter sequences: the transcription start is the capital letter

Genes in order:
1. aspU (b0206): tRNA-Asp(GUC)

Transcription units:
- aspU, from promoter aspUp; ends at a mapped terminator. Weak evidence.
